Transcription factor: GCM2 (GCM transcription factor 2)
Species: Homo sapiens
Database: TRRUST v2
Content: regulatory links found by sentence-based text mining and checked by hand

Activated targets (2):
- CASR (calcium sensing receptor): PMID 18712808
- PTH (parathyroid hormone): PMID 20558332
